# CPM
Organism: Homo sapiens
Identifier: P14384
Protein name: Carboxypeptidase M

Regulation collected from pathway and interaction resources:
- AR (Androgen receptor) regulates transcription of CPM [HTRIdb; PMID 20610535]
- hsa-miR-146;hsa-miR-146a targets the mRNA of CPM [miRTarBase; PMID 28186967]

Intercellular roles and location: cell surface, cell surface enzyme, cell surface peptidase, extracellular, intracellular, peripheral, plasma membrane, plasma membrane peripheral, plasma membrane transmembrane, receptor, transmembrane, transmembrane predicted